Ortholog: NADH-quinone oxidoreductase subunit E
KEGG ortholog K00334
Symbol: nuoE
EC: 7.1.1.2

## Reactions catalysed
Ubiquinone + NADH + H+ + 4 H+ <=> Ubiquinol + NAD+ + 4 H+ (R11945)
Ubiquinol + Acceptor <=> Ubiquinone + Reduced acceptor (R02166)

## Pathways
Oxidative phosphorylation (map00190)
Metabolic pathways (map01100)

## Modules
NADH:quinone oxidoreductase, prokaryotes (M00144)

## Functional classification
Enzymes > 7. Translocases > 7.1  Catalysing the translocation of protons > 7.1.1  Linked to oxidoreductase reactions > 7.1.1.2  NADH:ubiquinone reductase (H+-translocating)

## Genes in model organisms
Escherichia coli K-12 MG1655: nuoE
Mycobacterium tuberculosis H37Rv: nuoE
Pseudomonas aeruginosa PAO1: nuoE

## Cross-references
COG: COG1905
GO: 0008137
TC: 3.D.1

## References
Bongaerts J et al. Transcriptional regulation of the proton translocating NADH dehydrogenase genes (nuoA-N) of Escherichia coli by electron acceptors, electron donors and gene regulators. Mol Microbiol 16:521-34 (1995) PMID:7565112
Weidner U et al. The gene locus of the proton-translocating NADH: ubiquinone oxidoreductase in Escherichia coli. Organization of the 14 genes and relationship between the derived proteins and subunits of mitochondrial complex I. J Mol Biol 233:109-22 (1993) PMID:7690854
